SRCAP-associated chromatin remodeling complex

Organism: Homo sapiens

Subunits:
Actin-like protein 6A (ACTL6A, UniProt O96019). Involved in transcriptional activation and repression of select genes by chromatin remodeling (alteration of DNA-nucleosome topology). Required for maximal ATPase activity of SMARCA4/BRG1/BAF190A and for association of the SMARCA4/BRG1/BAF190A containing remodeling complex BAF with chromatin/nuclear matrix. Belongs to the neural progenitors-specific chromatin remodeling complex (npBAF complex) and is required for the proliferation of neural progenitors. During neural development a switch from a stem/progenitor to a post-mitotic chromatin remodeling mechanism occurs as neurons exit the cell cycle and become committed to their adult state. The transition from proliferating neural stem/progenitor cells to post-mitotic neurons requires a switch in subunit composition of the npBAF and nBAF complexes. As neural progenitors exit mitosis and differentiate into neurons, npBAF complexes which contain ACTL6A/BAF53A and PHF10/BAF45A, are exchanged for homologous alternative ACTL6B/BAF53B and DPF1/BAF45B or DPF3/BAF45C subunits in neuron-specific complexes (nBAF). The npBAF complex is essential for the self-renewal/proliferative capacity of the multipotent neural stem cells. The nBAF complex along with CREST plays a role regulating the activity of genes essential for dendrite growth (By similarity). Component of the NuA4 histone acetyltransferase (HAT) complex which is involved in transcriptional activation of select genes principally by acetylation of nucleosomal histones H4 and H2A. This modification may both alter nucleosome - DNA interactions and promote interaction of the modified histones with other proteins which positively regulate transcription. This complex may be required for the activation of transcriptional programs associated with oncogene and proto-oncogene mediated growth induction, tumor suppressor mediated growth arrest and replicative senescence, apoptosis, and DNA repair. NuA4 may also play a direct role in DNA repair when recruited to sites of DNA damage. Putative core component of the chromatin remodeling INO80 complex which is involved in transcriptional regulation, DNA replication and probably DNA repair.
Actin-related protein 6 (ACTR6, UniProt Q9GZN1)
ELL-associated factor 2 (EAF2, UniProt Q96CJ1). Acts as a transcriptional transactivator of TCEA1 elongation activity (By similarity). Acts as a transcriptional transactivator of ELL and ELL2 elongation activities. Potent inducer of apoptosis in prostatic and non-prostatic cell lines. Inhibits prostate tumor growth in vivo.
Histone H2A.Z (H2AFZ, UniProt P0C0S5). Variant histone H2A which replaces conventional H2A in a subset of nucleosomes. Nucleosomes wrap and compact DNA into chromatin, limiting DNA accessibility to the cellular machineries which require DNA as a template. Histones thereby play a central role in transcription regulation, DNA repair, DNA replication and chromosomal stability. DNA accessibility is regulated via a complex set of post-translational modifications of histones, also called histone code, and nucleosome remodeling. May be involved in the formation of constitutive heterochromatin. May be required for chromosome segregation during cell division.
RuvB-like 1 (RUVBL1, UniProt Q9Y265), EC 3.6.4.12. Possesses single-stranded DNA-stimulated ATPase and ATP-dependent DNA helicase (3' to 5') activity; hexamerization is thought to be critical for ATP hydrolysis and adjacent subunits in the ring-like structure contribute to the ATPase activity. Component of the NuA4 histone acetyltransferase complex which is involved in transcriptional activation of select genes principally by acetylation of nucleosomal histones H4 and H2A. This modification may both alter nucleosome - DNA interactions and promote interaction of the modified histones with other proteins which positively regulate transcription. This complex may be required for the activation of transcriptional programs associated with oncogene and proto-oncogene mediated growth induction, tumor suppressor mediated growth arrest and replicative senescence, apoptosis, and DNA repair. The NuA4 complex ATPase and helicase activities seem to be, at least in part, contributed by the association of RUVBL1 and RUVBL2 with EP400. NuA4 may also play a direct role in DNA repair when recruited to sites of DNA damage. Proposed core component of the chromatin remodeling INO80 complex which is involved in transcriptional regulation, DNA replication and probably DNA repair. Plays an essential role in oncogenic transformation by MYC and also modulates transcriptional activation by the LEF1/TCF1-CTNNB1 complex. Essential for cell proliferation. May be able to bind plasminogen at cell surface and enhance plasminogen activation.
RuvB-like 2 (RUVBL2, UniProt Q9Y230), EC 3.6.4.12. Possesses single-stranded DNA-stimulated ATPase and ATP-dependent DNA helicase (5' to 3') activity; hexamerization is thought to be critical for ATP hydrolysis and adjacent subunits in the ring-like structure contribute to the ATPase activity. Component of the NuA4 histone acetyltransferase complex which is involved in transcriptional activation of select genes principally by acetylation of nucleosomal histones H4 and H2A. This modification may both alter nucleosome - DNA interactions and promote interaction of the modified histones with other proteins which positively regulate transcription. This complex may be required for the activation of transcriptional programs associated with oncogene and proto-oncogene mediated growth induction, tumor suppressor mediated growth arrest and replicative senescence, apoptosis, and DNA repair. The NuA4 complex ATPase and helicase activities seem to be, at least in part, contributed by the association of RUVBL1 and RUVBL2 with EP400. NuA4 may also play a direct role in DNA repair when recruited to sites of DNA damage. Proposed core component of the chromatin remodeling INO80 complex which is involved in transcriptional regulation, DNA replication and probably DNA repair. Plays an essential role in oncogenic transformation by MYC and also modulates transcriptional activation by the LEF1/TCF1-CTNNB1 complex. May also inhibit the transcriptional activity of ATF2.
Helicase SRCAP (SRCAP, UniProt Q6ZRS2), EC 3.6.4.-. Catalytic component of the SRCAP complex which mediates the ATP-dependent exchange of histone H2AZ/H2B dimers for nucleosomal H2A/H2B, leading to transcriptional regulation of selected genes by chromatin remodeling. Acts as a coactivator for CREB-mediated transcription, steroid receptor-mediated transcription, and Notch-mediated transcription.
Vacuolar protein sorting-associated protein 72 homolog (VPS72, UniProt Q15906). Could be a DNA-binding transcriptional regulator. May be involved in chromatin modification and remodeling.
YEATS domain-containing protein 4 (YEATS4, UniProt O95619). Component of the NuA4 histone acetyltransferase (HAT) complex which is involved in transcriptional activation of select genes principally by acetylation of nucleosomal histones H4 and H2A. This modification may both alter nucleosome - DNA interactions and promote interaction of the modified histones with other proteins which positively regulate transcription. This complex may be required for the activation of transcriptional programs associated with oncogene and proto-oncogene mediated growth induction, tumor suppressor mediated growth arrest and replicative senescence, apoptosis, and DNA repair. NuA4 may also play a direct role in DNA repair when recruited to sites of DNA damage.
Zinc finger HIT domain-containing protein 1 (ZNHIT1, UniProt O43257). Seems to play a role in p53-mediated apoptosis induction. Binds to NR1D2 and relieves it of its inhibitory effect on the transcription of APOC3 without affecting its DNA-binding activity.